Caption: Sizes of protein names and line arrows intend to show the relative significance of each component of the cascade during signaling to the MAPK module in unstressed growing cells and in cell wall and osmotic stressed cells (please see text for details).
Paper: Rho1 GTPase and PKC Ortholog Pck1 Are Upstream Activators of the Cell Integrity MAPK Pathway in Fission Yeast. Laura Sánchez-Mir, et al. PLoS One. 2014;9(1):e88020. PMC3909290, F5
Pathway figure: Rho1 GTPase and PKC Ortholog Pck1 Are Upstream Activators of the Cell Integrity MAPK Pathway in Fission Yeast
